Reaction: H+ + NADPH + 21-Dehydrocorticosterone <-> NADP+ + Corticosterone (SABIO-RK)

Ovis aries: 21-hydroxysteroid dehydrogenase (NADP+) (EC 1.1.1.151). Source: The 21-Hydroxysteroid Dehydrogenases of Liver. A NICOTINAMIDE ADENINE DINUCLEOTIDE PHOSPHATE DEHYDROGENASE AND TWO NICOTINAMIDE ADENINE DINUCLEOTIDE DEHYDROGENASES (PMID 14253469).
  NADPH + H+ + 21-Dehydrocorticosterone => NADP+ + Corticosterone; tissue liver; rate law Michaelis-Menten; pH 5.9, 30 °C; concentration(21-Dehydrocorticosterone) 8.7e-05 to 0.000697 M, concentration(NADPH) 0.00018 M, kcat 0.002317 s^-1, Km(21-Dehydrocorticosterone) 0.000233 M, concentration(unknown compound) 0.019 mg/ml